TFAM (Homo sapiens): relations recorded in Comparative Toxicogenomics Database
Pathway Commons computed the links between genes from records about chemicals. Many just mean that two genes share a chemical or a treatment in the cited papers.

TFAM changes the state of AKT1 [PMID 21856379, 22378314].
TFAM controls expression of TH [PMID 21856379].
TFAM has its expression controlled by AKT1 [PMID 21856379]; FGF2 [PMID 37664457]; HMOX1 [PMID 24041027]; NFE2L2 [PMID 35842139]; NRF1 [PMID 8108407, 8333869, 10412986, 11340167, 21401886, 21856379]; PPARGC1A [PMID 8108407, 8333869, 10412986, 11340167, 20860658, 26781513]; SIRT1 [PMID 21163946, 28456571].
TFAM has its state changed by OGA.
TFAM is affected by (-)-epigallocatechin 3-gallate [PMID 22079256]; 17beta-estradiol [PMID 22105178]; 2,3,7,8-tetrachlorodibenzodioxine [PMID 17101203, 21570461, 22574217, 24058054]; 4-hydroxyphenyl retinamide [PMID 16570282]; 5-methyl-4-oxido-2-pyrazin-4-iumcarboxylic acid [PMID 25352640]; 6-chloro-2,3,4,9-tetrahydro-1H-carbazole-1-carboxamide [PMID 21163946]; 8-bromo-3',5'-cyclic GMP [PMID 24041027]; Arsenic [PMID 21235219, 21514422]; Bisphenol B [PMID 34186270]; CGP 52608 [PMID 28238834]; DDE [PMID 27589886]; Delta(9)-tetrahydrocannabinol [PMID 27366949]; Di-n-octyl phthalate [PMID 34822940]; Erythropoietin [PMID 28456571]; FR900359 [PMID 37730182]; Fusaric acid [PMID 30582969]; Glucose [PMID 26811028]; LY294002 [PMID 24041027]; N-acetyl-L-cysteine [PMID 32142722, 34214916]; N-benzyloxycarbonyl-L-leucyl-L-leucyl-L-leucinal [PMID 20860658]; N-methyl-4-phenylpyridinium [PMID 27366949]; Phytolaccoside E [PMID 36460195]; Resveratrol [PMID 12002526, 17438283, 20429690, 21163946, 21224254, 22610192 and 5 more]; Rosiglitazone [PMID 24374061]; T-2 toxin [PMID 27363784, 35842139].
TFAM is affected by aconitine [PMID 33945864]; acrolein [PMID 20938484]; afimoxifene [PMID 22105178]; aflatoxin B1 [PMID 27153756]; all-trans-retinoic acid [PMID 33167477]; atrazine [PMID 22378314, 27114639]; auramine O [PMID 28722353]; baicalin [PMID 36446982]; benzo[a]pyrene [PMID 21401886, 22865514]; benzo[a]pyrene diol epoxide I [PMID 19150397]; bis(2-ethylhexyl) phthalate [PMID 34822940, 35032567]; bisphenol A [PMID 35887390, 37567409]; bisphenol F [PMID 34186270]; cadmium dichloride [PMID 26220685]; caffeine [PMID 35688186]; chloramphenicol [PMID 22712077]; cobalt dichloride [PMID 19376846]; copper(II) sulfate [PMID 19549813]; dicrotophos [PMID 28302478]; doxorubicin [PMID 18845810, 26678157, 26781513, 28456571, 28865727, 29729358 and 2 more]; ellagic acid [PMID 12002526]; enzyme inhibitor [PMID 23301498]; ethidium [PMID 22712077]; etoposide [PMID 26259609]; formaldehyde [PMID 23649840].
TFAM is affected by fulvestrant [PMID 22105178]; hexachlorocyclohexane [PMID 23777605]; hydrogen peroxide [PMID 23859249, 24349266]; hydroxytyrosol [PMID 20938484]; kaempferol [PMID 17327447]; lipopolysaccharide [PMID 31059760]; melatonin [PMID 33962019]; metformin [PMID 16380484]; methylmercury chloride [PMID 28001369, 29104120]; ochratoxin A [PMID 34481902]; oxaloacetic acid [PMID 26811028]; oxybenzone [PMID 30316929, 36581016]; paracetamol [PMID 25704631, 31059760]; picoxystrobin [PMID 33512557]; pioglitazone [PMID 20860658]; piroxicam [PMID 21858171]; potassium chromate [PMID 22079256]; propionic acid [PMID 31526819]; pyrroloquinoline quinone [PMID 28578007, 30240821]; quercetin [PMID 21051700]; raloxifene hydrochloride [PMID 22105178]; ribonucleoside [PMID 16380484]; ribonucleotide; rotenone [PMID 24374061, 26770656, 30240821, 33512557, 33515431, 36446982]; silicon dioxide [PMID 25895662].
TFAM is affected by sodium arsenite [PMID 12016162]; sulforaphane [PMID 27993529]; sunitinib [PMID 31533062]; testosterone [PMID 33359661]; thapsigargin [PMID 22378314]; troglitazone [PMID 20860658]; tunicamycin [PMID 22378314]; uranium atom [PMID 15672453]; valproic acid [PMID 17292431, 25979313]; zalcitabine [PMID 7849699].
TFAM is in a complex with RORA.